Pathway: tricarboxylic acid cycle
Organism: Escherichia coli O6:H1 (strain CFT073 / ATCC 700928 / UPEC)

Class: Carbohydrate metabolism

Member: Succinate dehydrogenase hydrophobic membrane anchor subunit, gene sdhD (c0800), UniProt P0AC45
  Cofactors: heme
  Location: Cell inner membrane; Multi-pass membrane protein
  Function: Membrane-anchoring subunit of succinate dehydrogenase (SDH).

Sub-pathway: succinate from succinyl-CoA (ligase route)
Step 1 of 1: Succinate--CoA ligase [ADP-forming] subunit beta, gene sucC (c0805), UniProt P0A837, EC 6.2.1.5
  succinyl-CoA + ADP + phosphate => succinate + ATP + CoA [RHEA:17661]
  succinyl-CoA + GDP + phosphate => GTP + succinate + CoA [RHEA:22120]
  Cofactors: Mg(2+)
  Evidence for the pathway: by sequence model
Step 1 of 1: Succinate--CoA ligase [ADP-forming] subunit alpha, gene sucD (c0806), UniProt P0AGF0, EC 6.2.1.5
  succinyl-CoA + ADP + phosphate => succinate + ATP + CoA [RHEA:17661]
  succinyl-CoA + GDP + phosphate => GTP + succinate + CoA [RHEA:22120]
  Function: Succinyl-CoA synthetase functions in the citric acid cycle (TCA), coupling the hydrolysis of succinyl-CoA to the synthesis of either ATP or GTP and thus represents the only step of substrate-level phosphorylation in the TCA. The alpha subunit of the enzyme binds the substrates coenzyme A and phosphate, while succinate binding and nucleotide specificity is provided by the beta subunit.
  Evidence for the pathway: by sequence model

Sub-pathway: fumarate from succinate (bacterial route)
Step 1 of 1: Succinate dehydrogenase flavoprotein subunit, gene sdhA (c0801), UniProt P0AC42, EC 1.3.5.1
  a quinone + succinate = fumarate + a quinol [RHEA:40523]
  Cofactors: FAD
  Location: Cell inner membrane; Peripheral membrane protein; Cytoplasmic side
  Evidence for the pathway: by similarity

Sub-pathway: (S)-malate from fumarate
Step 1 of 1: Fumarate hydratase class I, aerobic, gene fumA (c2004), UniProt P0AC34, EC 4.2.1.2, 5.3.2.2
  (S)-malate = fumarate + H2O [RHEA:12460]
  oxaloacetate = enol-oxaloacetate [RHEA:16021]
  Cofactors: [4Fe-4S] cluster
  Evidence for the pathway: by similarity
Step 1 of 1: Fumarate hydratase class II, gene fumC (c2003), UniProt Q8FHA7, EC 4.2.1.2
  (S)-malate = fumarate + H2O [RHEA:12460]
  Location: Cytoplasm
  Function: Involved in the TCA cycle. Catalyzes the stereospecific interconversion of fumarate to L-malate.
  Evidence for the pathway: by sequence model

Sub-pathway: oxaloacetate from (S)-malate (quinone route)
Step 1 of 1: Probable malate:quinone oxidoreductase, gene mqo (c2751), UniProt Q8FFQ5, EC 1.1.5.4
  (S)-malate + a quinone = a quinol + oxaloacetate [RHEA:46012]
  Cofactors: FAD
  Evidence for the pathway: by sequence model

Sub-pathway: isocitrate from oxaloacetate
Step 1 of 2: Citrate synthase, gene gltA (c0796), UniProt P0ABH8, EC 2.3.3.16
  oxaloacetate + acetyl-CoA + H2O = citrate + CoA + H(+) [RHEA:16845]
